Curated chemical-gene interactions, Comparative Toxicogenomics Database
Organism: Pusa sibirica

The compound results in increased activity of protein:
- NR1I3 (PMID 19746742)

The compound results in increased expression of mRNA:
- NR1I3 (PMID 16929008)

Compound: KC 500 (MeSH C477388)
